A KEGG ortholog group

The ortholog described above: EP300-interacting inhibitor of differentiation
KEGG ortholog K28084
Symbol: EID

Genes in model organisms
- Homo sapiens (human): EID2B, EID2, EID1
